3-phosphoinositide biosynthesis

Organism: Mus musculus
Source: MouseCyc (gene list; steps from MetaCyc)

Reaction steps:
1. a CDP-diacylglycerol + myo-inositol => a 1-phosphatidyl-1D-myo-inositol + CMP + H+ (EC 2.7.8.11; 2.7.8.11-RXN)
2. a 1-phosphatidyl-1D-myo-inositol + ATP => a 1-phosphatidyl-1D-myo-inositol 3-phosphate + ADP + H+ (EC 2.7.1.137; 1-PHOSPHATIDYLINOSITOL-3-KINASE-RXN)
3. a 1-phosphatidyl-1D-myo-inositol 3-phosphate + ATP => 1-phosphatidyl-1D-myo-inositol 3,5-bisphosphate + ADP + H+ (EC 2.7.1.150; 2.7.1.150-RXN)
   follows step 4
4. 1-phosphatidyl-1D-myo-inositol 3,5-bisphosphate + H2O => a 1-phosphatidyl-1D-myo-inositol 3-phosphate + phosphate (EC 3.1.3; RXN-10938)
5. a 1-phosphatidyl-1D-myo-inositol + ATP => a 1-phosphatidyl-1D-myo-inositol 4-phosphate + ADP + H+ (EC 2.7.1.67; 1-PHOSPHATIDYLINOSITOL-KINASE-RXN)
   follows step 1
6. a 1-phosphatidyl-1D-myo-inositol 4-phosphate + ATP => a 1-phosphatidyl-1D-myo-inositol 4,5-bisphosphate + ADP + H+ (EC 2.7.1.68; 2.7.1.68-RXN)
7. a 1-phosphatidyl-1D-myo-inositol 4,5-bisphosphate + ATP => 1-phosphatidyl-1D-myo-inositol 3,4,5-trisphosphate + ADP + H+ (EC 2.7.1.153; 2.7.1.153-RXN)
8. a 1-phosphatidyl-1D-myo-inositol 4-phosphate + ATP => a 1-phosphatidyl-1D-myo-inositol 3,4-bisphosphate + ADP + H+ (EC 2.7.1.154; 2.7.1.154-RXN)
   follows step 5

Genes (24): Pi4kb, Pi4k2b, Pi4k2a, Cdipt, Agap2, Pik3r5, Pik3r6, Pik3ip1, Pikfyve, Pip5k1a, Pip5k1c, Pip5k1b, Pip5kl1, Pik3cb, Pik3cg, Pik3cd, Pik3r3, Pik3c2g, Pik3c2a, Pik3r2, Pik3c3, Pik3r4, Pik3ca, Pik3r1

Identifier: PWY-6352
Synonyms: phosphatidylinositol-3,4-bisphosphate biosynthesis; phosphatidylinositol 3-phosphate biosynthesis; phosphatidylinositol-3,4,5-triphosphate biosynthesis
Pathway class: Phospholipid Biosynthesis
Part of: superpathway of inositol phosphate compounds
Linked pathways: myo-inositol -> myo-inositol biosynthesis
Expected taxonomic range: Eukaryota
References: PMID 9247130, 15716355, 8086005, 18774718, 8181054, 9632630, 12119359, 2553693, 11485317, 7798235, 9599410

Summary (from the reference record of this pathway):
Phosphoinositides play a key role in signal transduction in the eukaryotic cell, transmitting signals from the cell surface to modulate intracellular processes. One well known phosphoinositide pathway produces the secondary messengers D-myo-inositol (1,4,5)-trisphosphate and diacylglycerol and is described in D-myo-inositol (1,4,5)-trisphosphate biosynthesis.

The 3-phosphoinositide pathway described here is another one of the major pathways of intracellular signal transduction. At the center of this pathway are the phosphatidylinositol 3-kinases (PI 3-kinases), enzymes that produce the monophosphate phosphatidylinositol 3-phosphate, the bisphosphate phosphatidylinositol 3,4-bisphosphate and the trisphosphate phosphatidylinositol 3,4,5-trisphosphate, all important compounds in signaling cascades that influences a wide variety of cellular functions.

The 3-phosphoinositide pathway has been implicated in growth factor-dependent mitogenesis, membrane ruffling and glucose uptake, cell proliferation, oncogenic transformation, cell survival, cell migration, and intracellular protein trafficking. [PMID 8086005]. Some of the products of the PI 3-kinases, namely phosphatidylinositol 3,4-bisphosphate and the trisphosphate phosphatidylinositol 3,4,5-trisphosphate, are almost absent in quiescent cells but are produced rapidly upon stimulation by a variety of factors, suggesting a likely function as second messengers. In addition, these compounds do not seem to be substrates for phospholipases C [PMID 2553693], and it has been proposed that they may act via the activation of certain protein kinases such as Akt/RAC/PKB and certain protein kinase C isoforms [PMID 8181054, 7798235].

The enzymes responsible for the generation of 3' phosphoinositides, phosphatidylinositol 3-kinases, have been assigned to three classes based on structural similarity, substrate specificity, and probable mechanism of activation [PMID 9247130].

Class I is composed of heterodimeric enzymes, each containing one catalytic subunit, encoded by PIK3CA, PIK3CB, PIK3CG or PIK3CD, and one regulatory subunit, encoded by PIK3R1, PIK3R2, PIK3R3, PIK3R5 or PIK3R6. Even though all class I enzymes can phosphorylate in vitro phosphatidylinositol, a 1-phosphatidyl-1D-myo-inositol 4-phosphate and a 1-phosphatidyl-1D-myo-inositol 4,5-bisphosphate, only the later is beleived to be the in vivo substrate (EC 2.7.1.153).

Class II enzymes are monomeric proteins that are distinguished by a carboxy-terminal C2 (CalB) Ca2+-binding domain [PMID 9632630], and are encoded by PIK3C2A, PIK3C2B and PIK3C2G. They accept several types of substrates, and are the only mammalian enzyme thought to catalyze EC 2.7.1.154.

Class III enzymes are heterodimeric, composed of a catalytic subunit (PIK3C3) and a regulatory subunit (PIK3R4). These enzymes, which are homologs of the yeast Vps34p protein, can only phosphorylate an L-1-phosphatidyl-inositol (EC 2.7.1.137).
